EC 3.1.3.26: 4-phytase (BRENDA) (part 8 of 14)

Expression:
- down-regulated (phytase production by strain a13 is repressed by the addition of glucose); Burkholderia sp. a13(2014) [Graminho 2015]
- up-regulated (phytase production by strain a13 is induced by the presence of phytic acid); Burkholderia sp. a13(2014) [Graminho 2015]

Localisation:
- the enzyme sequence contains a signal peptide and a signal peptide cleavage site; Penicillium chrysogenum [Ribeiro Correa 2015]
- cell bound; Escherichia coli, Klebsiella aerogenes, Pseudomonas sp., Selenomonas ruminantium, Klebsiella oxytoca, Mitsuokella multacida, Lachancea kluyveri [Vohra 2003]
- cell surface; Candida albicans [Tsang 2017]
- cytoplasm; Prunus armeniaca [Nayini 1986]
- endoplasmic reticulum; Triticum aestivum, Hordeum vulgare [Dionisio 2007]
- extracellular; Aspergillus niger, Bacillus subtilis, Aspergillus nidulans, Rhizopus arrhizus, Bacillus sp. (in: Bacteria), Bacillus amyloliquefaciens, Aspergillus amstelodami, Aspergillus flavus, Schwanniomyces occidentalis, Enterobacter sp., Aspergillus candidus, Penicillium sp., Metschnikowia pulcherrima, Thermomyces lanuginosus, Kluyveromyces lactis, Botrytis cinerea, Aspergillus carbonarius, Thermothelomyces heterothallicus, Aspergillus versicolor, Aspergillus carneus, Rhizopus microsporus var. oligosporus, Schwanniomyces castellii, Rhizopus stolonifer, Geotrichum candidum, Aspergillus pseudoglaucus, Aspergillus wentii, Torulaspora delbrueckii, Mucor racemosus, Torulaspora globosa, Lactobacillus amylovorus, Aspergillus terreus, Clavispora lusitaniae, Hanseniaspora valbyensis, Aspergillus chevalieri, Aspergillus syndowi, Mucor piriformis, Thermomyces dupontii, Schwanniomyces yamadae, Torulaspora pretoriensis, Penicillium simplicissimum, Saccharomyces cerevisiae, Aspergillus japonicus, Priestia aryabhattai, Pediococcus pentosaceus, Penicillium oxalicum, Shigella sp. CD2 [Casey 2003, Vohra 2003, Tseng 2000, Choi 2001, Haraldsson 2005, Fu 2008, Promdonkoy 2009, Pal Roy 2017, Cizeikiene 2015, Kim 2015, Pal Roy 2016, Lee 2015]
- extracellular (the enzyme is secreted); Rhodotorula mucilaginosa [Yu 2015]
- extracellular (the enzyme may be a 3-phytase, EC 3.1.3.8, or a 6-phytase, EC 3.1.3.26. The product of the hydrolysis of myo-inositol hexakisphosphate i.e. myo-inositol 1,2,3,4,5-pentakisphosphate or myo-inositol 1,3,4,5,6-pentakisphosphate has not been identified); Escherichia coli, Aspergillus niger [Lee 2005, Vats 2005]
- extracellular (the phytase might be a secreted enzyme located in the extracellular or periplasmic space of the host, residues 1-25 from the N-terminus are predicted to be a putative signal peptide of this phytase); uncultured bacterium [Tan 2015]
- intracellular; Citrobacter braakii [Kim 2003]
- intracellular (recombinant enzyme expressed in Escherichia coli); Selenomonas ruminantium [D'Silva 2000]
- membrane (integral membrane protein); Bifidobacterium pseudocatenulatum, Bifidobacterium longum subsp. infantis [Garcia-Mantrana 2016]
- membrane (storage body membrane); Lilium longiflorum [Baldi 1988]
- outer membrane; Mitsuokella multacida, Selenomonas ruminantium [D'Silva 2000]
- periplasm; Escherichia coli [Fakhravar 2018]
- periplasm (2 isoenzymes: P1 and P2); Escherichia coli [Greiner 1993]
- soluble; Prunus armeniaca [Nayini 1986]

Source tissue:
- enrichment cultivation using minimum medium containing phytic acid as the sole phosphorus source. Phytase production by strain a13 is induced by the presence of phytic acid and repressed by the addition of glucose; Burkholderia sp. a13(2014) [Graminho 2015]
- optimization of process parameters for phytase production by Enterobacter sp. ACSS leads to a 4.6fold improvement in submerged fermentation, which is enhanced further in fed-batch fermentation; Enterobacter sp. ACSS [Chanderman 2016]
- aleurone layer; Hordeum vulgare, Oryza sativa [Nayini 1986]
- aleurone layer (nine isoenzymes); Hordeum vulgare [Gabard 1986]
- awn; Hordeum vulgare [Holme 2017]
- blood plasma; Gallus gallus [Nayini 1986]
- caryopsis; Hordeum vulgare [Gabard 1986]
- caryopsis (aleurone particle); Oryza sativa [Yoshida 1975]
- cell culture (fermentation is optimized by a response surface methodology based on the Box-Behnken design, production leads to maximum activity of phytase of 205.45 U/ml); Rhodotorula mucilaginosa [Yu 2015]
- cell culture (phytase increases markedly at the late stationary phase); Bacillus sp. (in: Bacteria) [Choi 2001]
- chaff; Hordeum vulgare [Holme 2017]
- cotyledon; Glycine max, Vigna radiata var. radiata, Vigna radiata [Gibson 1988, Mandal 1972, Padmanabhan 2001]
- cotyledon (germinating); Vigna radiata var. radiata, Cucurbita maxima [Maiti 1974, Goel 1979b]
- cotyledon (of dormant seed); Corylus avellana [Andriotis 2003]
- cotyledon (phytase synthesized early in germination persists for several days in the cotyledon); Glycine max [Hegeman 2001]
- culture medium (recombinant enzyme in culture medium of Bacillus subtilis); Bacillus licheniformis [Tye 2002]
- culture medium (synthetic gene encoding Peniophora lycii phytase expressed in methylotrophic yeast Pichia pastoris); Peniophora lycii [Xiong 2006]
- endosperm (concerted action of endogenous phytase, EC 3.1.3.26, and heterologous phytase from Aspergillus niger, EC 3.1.3.8, on phytic acid degradation in seed of transgenic Triticum aestivum L.); Triticum aestivum [Brinch-Pedersen 2003]
- intestinal mucosa; Rattus norvegicus [Yang 1991, Ramakrishnan 1979]
- kernel; Prunus armeniaca [Nayini 1986]
- leaf (green flag leaves of T2-plants); Hordeum vulgare [Holme 2017]
- mycelium; Penicillium chrysogenum [Ribeiro Correa 2015]
- pollen; Lilium longiflorum, Typha latifolia [Scott 1986, Hara 1985, Baldi 1988]
- pollen (one of the phytases is already present in mature ungerminated lily pollen and the other one is newly synthesized during germination from a long-lived, pre-existing mRNA); Lilium longiflorum [Lin 1987]
- rachis; Hordeum vulgare [Holme 2017]
- root; Arabidopsis thaliana [Richardson 2001]
- root (endodermis); Zea mays [Hubel 1996]
- root (stele and cortex of the primary root); Zea mays [Hubel 1996]
- seed; Brassica sp., Hordeum vulgare, Sesamum indicum, Triticum aestivum, Oryza sativa Japonica Group [Houde 1990, Sung 2005, Zyla 2004, Dionisio 2007, Dionisio 2011]
- seed (concerted action of endogenous phytase, EC 3.1.3.26, and heterologous phytase from Aspergillus niger, EC 3.1.3.8, on phytic acid degradation in seed of transgenic Triticum aestivum L.); Triticum aestivum [Brinch-Pedersen 2003]
- seed (dormant); Corylus avellana [Andriotis 2003]
- seed (grain, the enzyme is expressed during barley seed development); Hordeum vulgare [Holme 2017]
- seed (phytase mRNA and phytase activity increases during seed development, consistent with the use of an embryonic promoter); Glycine max [Chiera 2004]
- seed (ungerminated); Secale cereale [Greiner 1998]
- seed coat; Triticum aestivum [Lim 1973, Lim 1971, Bohn 2007]
- seedling (4-day-old); Lupinus albus [Greiner 2002]
- seedling (during germination); Zea mays [Laboure 1993]
- seedling (germinated); Avena sativa [Greiner 1999]
- small intestine; Gallus gallus, Homo sapiens, Rattus norvegicus, Bos taurus [Nayini 1986, Bitar 1972]
- small intestine (activity is greatest in duodenum and lowest in ileum); Homo sapiens, Rattus norvegicus [Iqbal 1994]
- small intestine (brush-border); Rattus norvegicus [Cooper 1983]
- stem; Hordeum vulgare [Holme 2017]
- whole plant (barley plants constitutively express HvPAPhy_a, high preformed phytase levels in the mature dry vegetative material of the 35S:PAPhy_a-plant. Expression analysis in different plant tissues, overview. Positive correlation between phytase activity and plants being heterozygous or homozygous for the HvPAPhy_a cisgene (the genomic clone of HvPAPhy_a including the native promoter and terminator of the gene)); Hordeum vulgare [Holme 2017]

Post-translational modification:
- phytase enzymes in general possess a native resistance towards proteolytic degradation; Hordeum vulgare [Holme 2017]
- glycoprotein; Aspergillus ficuum, Peniophora lycii, Penicillium simplicissimum, Corylus avellana, Glycine max, Aspergillus niger, Yersinia intermedia, Citrobacter amalonaticus, Aspergillus fumigatus, Debaryomyces castellii, Aspergillus japonicus, Cyberlindnera fabianii [Ullah 2002, Ullah 2003a, Tseng 2000, Andriotis 2003, Hegeman 2001, Xiong 2006, Weaver 2007, Huang 2006, Luo 2007, Brinch-Pedersen 2006, Ragon 2008, Promdonkoy 2009, Watanabe 2009]
- glycoprotein (10 potential glycosylation sites); Peniophora lycii [Lassen 2001]
- glycoprotein (14% carbohydrate); Thermothelomyces heterothallicus [Singh 2008]
- glycoprotein (31% carbohydrate); Aspergillus niger [Casey 2003]
- glycoprotein (36% glycosylation); Aspergillus fumigatus [Rodriguez 2000]
- glycoprotein (6 potential glycosylation sites); Agrocybe pediades [Lassen 2001]
- glycoprotein (7 potential glycosylation sites); Ceriporia sp. [Lassen 2001]
- glycoprotein (8 potential glycosylation sites); Ceriporia sp. [Lassen 2001]
- glycoprotein (9 potential glycosylation sites); Trametes pubescens [Lassen 2001]
- glycoprotein (contains 30.5% total carbohydrate); Rhizopus microsporus var. oligosporus [Casey 2004]
- glycoprotein (enzyme AppAS contains three potential sites of N-glycosylation, recombinant nontagged enzyme from Pichia pastoris strain GS115(his4) is glycosylated, deglycosylation of rAppAP is carried out using Endo H deglycosylase); Shigella sp. CD2 [Pal Roy 2016]
- glycoprotein (glycosylation of six potential N-glycosylation sites); Penicillium oxalicum [Lee 2015]
- glycoprotein (possesses 10 N-glycosylation sites containing heterogeneous glycans, which constitute more than 20% of the total mass); Peniophora lycii [Hoiberg-Nielsen 2006]
- glycoprotein (six predicted N-glycosylation sites are observed to be glycosylated from the experimental electron density); Aspergillus fumigatus [Xiang 2004]
- glycoprotein (the enzyme sequence harbors putative N-linked glycosylation sites); Penicillium chrysogenum [Ribeiro Correa 2015]
- glycoprotein (the monomeric enzyme is glycosylated to different degrees, the isozyme contains 8 N-glycosylation sites); Oryza sativa Japonica Group [Dionisio 2011]
- glycoprotein (the recombinant enzyme expressed in potato leaves is 15% less glycosylated than the native enzyme); Aspergillus ficuum [Ullah 2003b]
- side-chain modification (the phytase/alkaline phosphatase of the intestine contains only the complex type of N-linked oligosaccharide, the 90000 Da subunit contains O-linked oligosaccharide chains with an apparent molecular mass of 11000 Da. The 70000 Da subunit does not contain oligosaccharide chains); Rattus norvegicus [Yang 1991]

Variants:
- construction of gene disruption null mutants of orf19.3727 of both chromosomal copies by PCR-based gene targeting method, PCR using gene-specific primers and plasmids pFA-ARG4 or pFA-HIS1. The ura3 auxotrophy in the null mutants was recovered by integrating plasmid CIp10 (carries URA3) into the RPS10 locus. Candida albicans orf19.3727 reintegrants are created by transforming full-length orf19.3727 into the null mutants. Phenotypes, overview; Candida albicans [Tsang 2017]
- engineering the residual side chains of HAP phytases to improve their pepsin resistance and catalytic efficiency. Proteolytic resistance of wild-type and mutant phytases, overview; Yersinia rohdei, Yersinia kristensenii [Niu 2017]
- mutations of genes grrA and grrS, encoding GacA/GacS-like 2-component global regulatory system, or in gene rpoS encoding the sigma factor RpoS subunit of RNA polymerase, leads to a deficiency in phytase production. Introduction into mutants of the respective wild-type genes cloned into the wide-range plasmid pJFF224-NX under the control of the bacteriophage T4 gene 32 promoter complements this deficiency; Serratia plymuthica [Shedova 2008]
- no further improvement in thermostability is observed by adding other mutations to D144N/V227A/G344D, which might result from unfavorable electrostatic interactions or structural perturbation; Escherichia coli [Kim 2008]
- replacement of one alpha-helix on the surface of the Aspergillus terreus phytase by the corresponding stretch of Aspergillus niger phytase results in an enzyme with improved thermostability and unaltered enzymatic activity. The thermostability of this hybrid protein is very similar to that of Aspergillus niger phytase, although the fusion protein contains only a 31 amino acid stretch of the more stable parent enzyme; Aspergillus terreus [Jermutus 2001]
- the HvPAPhy_a-transformed barley plants with high phytase activities possess triple potential utilities for the improvement of phosphate bioavailability. First of all, the utilization of the mature grains as feed to increase the release of bio-available phosphate and minerals bound to the phytate of the grains, secondly, the utilization of the powdered straw either directly or phytase extracted hereof as a supplement to high phytate feed or food, and finally, the use of the stubble to be ploughed into the soil for mobilizing phytatebound phosphate for plant growth; Hordeum vulgare [Holme 2017]
- A68S/A72E/A73E/S77N (t1/2 at 49°C decreases from 53 min for the wild-type enzyme to 20 min for the mutant enzyme); Aspergillus terreus [Jermutus 2001]
- D144N/V227A (38% higher specific activity than wild-type, lower efficiency for soy phytate hydrolysis compared to wild-type enzyme, mutant shows higher thermostability compared to wild-type, Km (myo-inositol hexakisphosphate) lower compared to wild-type, kcat similar to wild-type); Escherichia coli [Kim 2008]
- D144N/V227A/G344D (mutant releases 25% more inorganic phosphorus from soy phytate than the wild-type enzyme, mutant shows higher thermostability compared to wild-type, Km (myo-inositol hexakisphosphate) lower compared to wild-type, kcat similar to wild-type); Escherichia coli [Kim 2008]
- D144N/V227A/G344D/D112N (7% higher specific activity than wild-type, mutant shows higher thermostability compared to wild-type); Escherichia coli [Kim 2008]
- D144N/V227A/G344D/D112N/K46E (lower efficiency for soy phytate hydrolysis compared to wild-type enzyme, mutant shows higher thermostability compared to wild-type); Escherichia coli [Kim 2008]
- D144N/V227A/G344D/D112N/K46E/G103S (lower efficiency for soy phytate hydrolysis compared to wild-type enzyme, mutant shows higher thermostability compared to wild-type); Escherichia coli [Kim 2008]
- D144N/V227A/G344D/D112N/K46E/G103S/S209G (23% higher specific activity than wild-type, lower efficiency for soy phytate hydrolysis compared to wild-type enzyme); Escherichia coli [Kim 2008]
- D144N/V227A/G344D/K46E (similar efficiency for soy phytate hydrolysis as compared to wild-type enzyme, mutant shows higher thermostability compared to wild-type); Escherichia coli [Kim 2008]
- D144N/V227A/G344D/K65E (lower efficiency for soy phytate hydrolysis compared to wild-type enzyme, mutant shows higher thermostability compared to wild-type); Escherichia coli [Kim 2008]
- D258A (turnover number of mutant enzyme is 20.87% of that of the wild-type enzyme); Bacillus amyloliquefaciens [Oh 2001]
- D262H (increased activity compared to the wild type enzyme); Aspergillus niger [Kim 2006]
- D314A (inactive mutant enzyme); Bacillus amyloliquefaciens [Oh 2001]
- D55A (turnover number of mutant enzyme is 0.21% of that of the wild-type enzyme); Bacillus amyloliquefaciens [Oh 2001]
- E153R (site-directed mutagenesis, the mutant shows reduced catalytic activity but increased thermal stability compared to the wild-type enzyme); Yersinia kristensenii [Niu 2017]
- E211A (inactive mutant enzyme); Bacillus amyloliquefaciens [Oh 2001]
- E227A (turnover number of mutant enzyme is 9.29% of that of the wild-type enzyme); Bacillus amyloliquefaciens [Oh 2001]
- E228K (shows a shift of the pH optimum to 3.8 and 266% greater hydrolysis of soy phytate at pH 3.5 than the wild type enzyme); Aspergillus niger [Kim 2006]
- E228K/K300R/K301E (shows large increase in the phytase activity ratio at pH 3.5 over pH 5.5); Aspergillus niger [Kim 2006]
- E228Q (decreased activity compared to the wild type enzyme); Aspergillus niger [Kim 2006]
- E230A (site-directed mutagenesis, the mutant shows reduced catalytic activity but increased thermal stability compared to the wild-type enzyme); Yersinia kristensenii [Niu 2017]
- E230D (site-directed mutagenesis, the mutant shows reduced catalytic activity but increased thermal stability compared to the wild-type enzyme); Yersinia kristensenii [Niu 2017]
- E230G (site-directed mutagenesis, the mutant shows reduced catalytic activity but increased thermal stability compared to the wild-type enzyme); Yersinia kristensenii [Niu 2017]
- E230K (site-directed mutagenesis, the mutant shows reduced catalytic activity and thermal stability compared to the wild-type enzyme); Yersinia kristensenii [Niu 2017]
- E230P (site-directed mutagenesis, the mutant shows reduced catalytic activity but increased thermal stability compared to the wild-type enzyme); Yersinia kristensenii [Niu 2017]
- E230S (site-directed mutagenesis, the mutant shows reduced catalytic activity but increased thermal stability compared to the wild-type enzyme); Yersinia kristensenii [Niu 2017]
- E230T (site-directed mutagenesis, the mutant shows reduced catalytic activity but increased thermal stability compared to the wild-type enzyme); Yersinia kristensenii [Niu 2017]
- E260A (inactive mutant enzyme); Bacillus amyloliquefaciens [Oh 2001]
- E272K (activity optimum at pH 3.2, shows improvement in substrate affinity); Aspergillus niger [Weaver 2007]
- E272Q (pH optimum similar to the wild type enzyme); Aspergillus niger [Weaver 2007]
- E41A/D42G (t1/2 at 49°C increases from 53 min for the wild-type enzyme to 76 min for the mutant enzyme); Aspergillus terreus [Jermutus 2001]
- E89D (mutant enzyme from strain T213, slight decrease in activity); Aspergillus niger [Tomschy 2000a]
- E89D/H292N/R297Q (mutant enzyme from strain T213, about 3fold increase in activity); Aspergillus niger [Tomschy 2000a]
- E89D/R297Q (mutant enzyme from strain T213, 2.6fold increase in activity); Aspergillus niger [Tomschy 2000a]
- G277K (mutation increases the activity of the enzyme at pH 2.8-3.4. Mutation decreases the relative activity at pH values of above 6.3); Aspergillus fumigatus [Tomschy 2002]
- G73D (site-directed mutagenesis, the mutant shows decreased activity compared to the wild-type enzyme); Escherichia coli [Fu 2011]
- G73E (site-directed mutagenesis, the mutant shows decreased activity compared to the wild-type enzyme); Escherichia coli [Fu 2011]
- G73L (site-directed mutagenesis, the mutant shows decreased activity compared to the wild-type enzyme); Escherichia coli [Fu 2011]
- G73R (site-directed mutagenesis, the mutant shows decreased activity compared to the wild-type enzyme); Escherichia coli [Fu 2011]
- G73S (site-directed mutagenesis, the mutant shows decreased activity compared to the wild-type enzyme); Escherichia coli [Fu 2011]
- G73T (site-directed mutagenesis, the mutant shows decreased activity compared to the wild-type enzyme); Escherichia coli [Fu 2011]
- G73Y (site-directed mutagenesis, the mutant shows decreased activity compared to the wild-type enzyme); Escherichia coli [Fu 2011]
- H292N (mutant enzyme from strain T213, as active as wild-type enzyme); Aspergillus niger [Tomschy 2000a]
- H292N/R297Q (mutant enzyme from strain T213, about 3fold increase in activity); Aspergillus niger [Tomschy 2000a]

References:
[Nayini 1986] Nayini, N.R.; Markakis, P. Phytic acid (1986), Phytic Acid, Chemistry and Applications (Graf, E. , ed. ), , 101-118.
[Maiti 1974] Maiti, I.B.; Majumder, A.L.; Biswas, B.B. Purification and mode of action of phytase from Phaseolus aureus (1974), Phytochemistry, 13, 1047-1051.
[Hubel 1996] Hubel, F.; Beck, E. Maize root phytase. Purification, characterization, and localization of enzyme activity and its putative substrate (1996), Plant Physiol., 112, 1429-1436.
[Greiner 1998] Greiner, R.; Konietzny, U.; Jany, K.D. Purification and properties of a phytase from rye (1998), J. Food Biochem., 22, 143-161.
[Greiner 1999] Greiner, R.; Alminger, M.L. Purification and characterization of a phytate-degrading enzyme from germinated oat (Avena sativa) (1999), J. Sci. Food Agric., 79, 1453-1460.
[Greiner 1993] Greiner, R.; Konietzny, U.; Jany, K.D. Purification and characterization of two phytases from Escherichia coli (1993), Arch. Biochem. Biophys., 303, 107-113.
[Houde 1990] Houde, R.L.; Alli, I.; Kermasha, S. Purification and characterization of Canola seed (Brassica sp.) phytase (1990), J. Food Biochem., 14, 331-351.
[Lim 1973] Lim, P.E.; Tate, M.E. The phytases. II. Properties of phytase fractions F1 and F2 from wheat bran and the myo-inositol phosphates produced by fraction F2 (1973), Biochim. Biophys. Acta, 302, 316-328.
[Gabard 1986] Gabard, K.A.; Jones, R.L. Localization of phytase and acid phosphatase isoenzymes in aleurone layers of barley (1986), Physiol. Plant., 67, 182-192.
[Gibson 1988] Gibson, D.M.; Ullah, A.H.J. Purification and characterization of phytase from cotyledons of germinating soybean seeds (1988), Arch. Biochem. Biophys., 260, 503-513.
[Goel 1979b] Goel, M.; Sharma, C.B. Multiple forms of phytases in germinating cotyledons of Cucurbita maxima (1979), Phytochemistry, 18, 1939-1942.
[Scott 1986] Scott, J.J.; Loewus, F.A. A calcium-activated phytase from pollen of Lilium longiflorum (1986), Plant Physiol., 82, 333-335.
[Hara 1985] Hara, A.; Ebina, S.; Kondo, A.; Funaguma, T. A new type of phytase from pollen of Typha latifolia L. (1985), Agric. Biol. Chem., 49, 3539-3544.
[Lim 1971] Lim, P.E.; Tate, M.E. The phytases. I. Lysolecithin-activated phytase from wheat bran (1971), Biochim. Biophys. Acta, 250, 155-164.
[Yoshida 1975] Yoshida, T.; Tanaka, K.; Kasai, Z. Phytase activity associated with isolated aleurone particles of rice grains (1975), Agric. Biol. Chem., 39, 289-290.
[Mandal 1972] Mandal, N.C.; Burman, S.; Biswas, B.B. Isolation, purification and characterization of phytase from germinating mung beans (1972), Phytochemistry, 11, 495-502.
[Lin 1987] Lin, J.J.; Dickinson, D.B.; Ho, T.H.D. Phytic acid metabolism in lily (Lilium longiflorum Thunb.) (1987), Plant Physiol., 83, 408-413.
[Laboure 1993] Laboure, A.M.; Gagnon, J.; Lescure, A.M. Purification and characterization of a phytase (myo-inositol-hexakisphosphate phosphohydrolase) accumulated in maize (Zea mays) seedlings during germination (1993), Biochem. J., 295, 413-419.
[Baldi 1988] Baldi, B.G.; Scott, J.J.; Everard, J.D.; Loewus, F.A. Localization of constitutive phytases in lily pollen and properties of the pH 8 form (1988), Plant Sci., 56, 137-147.
[Iqbal 1994] Iqbal, T.H.; Lewis, K.O.; Cooper, B.T. Phytase activity in the human and rat small intestine (1994), Gut, 35, 1233-1236.
[Yang 1991] Yang, W.J.; Matsuda, Y.; Sano, S.I.; Masutani, H.; Nakagawa, H. Purification and characterization of phytase from rat intestinal mucosa (1991), Biochim. Biophys. Acta, 1075, 75-82.
[Bitar 1972] Bitar, K.; Reinhold, J.G. Phytase and alkaline phosphatase activities in intestinal mucosae of rat, chicken, calf, and man (1972), Biochim. Biophys. Acta, 268, 442-452.
[Ramakrishnan 1979] Ramakrishnan, C.V.; Bhandari, S.D. Differential developmental pattern of acid and alkaline phytase and phosphatase activities in rat intestine (1979), Experientia, 35, 994-995.
[Cooper 1983] Cooper, J.R.; Gowing, H.S. Mammalian small intestinal phytase (EC 3.1.3.8) (1983), Br. J. Nutr., 50, 673-678.
[Rodriguez 2000] Rodriguez, E.; Mullaney, E.J.; Lei, X.G. Expression of the Aspergillus fumigatus phytase gene in Pichia pastoris and characterization of the recombinant enzyme (2000), Biochem. Biophys. Res. Commun., 268, 373-378.
[Lassen 2001] Lassen, S.F.; Breinholt, J.; Ostergaard, P.R.; Brugger, R.; Bischoff, A.; Wyss, M.; Fuglsang, C.C. Expression, gene cloning, and characterization of five novel phytases from four basidiomycete fungi: Peniophora lycii, Agrocybe pediades, a Ceriporia sp., and Trametes pubescens (2001), Appl. Environ. Microbiol., 67, 4701-4707.
[Tomschy 2002] Tomschy, A.; Brugger, R.; Lehmann, M.; Svendsen, A.; Vogel, K.; Kostrewa, D.; Lassen, S.F.; Burger, D.; Kronenberger, A.; van Loon, A.P.; Pasamontes, L.; Wyss, M. Engineering of phytase for improved activity at low pH (2002), Appl. Environ. Microbiol., 68, 1907-1913.
[Tye 2002] Tye, A.J.; Siu, F.K.Y.; Leung, T.Y.C.; Lim, B.L. Molecular cloning and the biochemical characterization of two novel phytases from B. subtilis 168 and B. licheniformis (2002), Appl. Microbiol. Biotechnol., 59, 190-197.
[Ullah 2002] Ullah, A.H.; Sethumadhavan, K.; Mullaney, E.J.; Ziegelhoffer, T.; Austin-Phillips, S. Cloned and expressed fungal phyA gene in alfalfa produces a stable phytase (2002), Biochem. Biophys. Res. Commun., 290, 1343-1348.
[Ullah 2003a] Ullah, A.H.J.; Sethumadhavan, K. PhyA gene product of Aspergillus ficuum and Peniophora lycii produces dissimilar phytases (2003), Biochem. Biophys. Res. Commun., 303, 463-468.
[Ullah 2003b] Ullah, A.H.; Sethumadhavan, K.; Mullaney, E.J.; Ziegelhoffer, T.; Austin-Phillips, S. Fungal phyA gene expressed in potato leaves produces active and stable phytase (2003), Biochem. Biophys. Res. Commun., 306, 603-609.
[Oh 2001] Oh, B.C.; Chang, B.S.; Park, K.H.; Ha, N.C.; Kim, H.K.; Oh, B.H.; Oh, T.K. Calcium-dependent catalytic activity of a novel phytase from Bacillus amyloliquefaciens DS11 (2001), Biochemistry, 40, 9669-9676.
[Casey 2003] Casey, A.; Walsh, G. Purification and characterization of extracellular phytase from Aspergillus niger ATCC 9142 (2003), Bioresour. Technol., 86, 183-188.
[Kim 2003] Kim, H.W.; Kim, Y.O.; Lee, J.H.; Kim, K.K.; Kim, Y.J. Isolation and characterization of a phytase with improved properties from Citrobacter braakii (2003), Biotechnol. Lett., 25, 1231-1234.
[D'Silva 2000] D'Silva, C.G.; Bae, H.D.; Yanke, L.J.; Cheng, K.J.; Selinger, L.B. Localization of phytase in Selenomonas ruminantium and Mitsuokella multiacidus by transmission electron microscopy (2000), Can. J. Microbiol., 46, 391-395.
[Vohra 2003] Vohra, A.; Satyanarayana, T. Phytases: microbial sources, production, purification, and potential biotechnological applications (2003), Crit. Rev. Biotechnol., 23, 29-60.
[Tomschy 2000a] Tomschy, A.; Wyss, M.; Kostrewa, D.; Vogel, K.; Tessier, M.; Hofer, S.; Burgin, H.; Kronenberger, A.; Remy, R.; van Loon, A.P.; Pasamontes, L. Active site residue 297 of Aspergillus niger phytase critically affects the catalytic properties (2000), FEBS Lett., 472, 169-172.
[Tseng 2000] Tseng, Y.H.; Fang, T.J.; Tseng, S.M. Isolation and characterization of a novel phytase from Penicillium simplicissimum (2000), FEMS Microbiol. Rev., 45, 121-127.
[Greiner 2002] Greiner, R. Purification and characterization of three phytases from germinated lupine seeds (Lupinus albus var. amiga) (2002), J. Agric. Food Chem., 50, 6858-6864.
[Padmanabhan 2001] Padmanabhan, U.; Dasgupta, S.; Biswas, B.B.; Dasgupta, D. High affinity association of myo-inositol trisphosphates with phytase and its effect upon the catalytic potential of the enzyme (2001), J. Biol. Chem., 276, 43635-43644.
[Casey 2004] Casey, A.; Walsh, G. Identification and characterization of a phytase of potential commercial interest (2004), J. Biotechnol., 110, 313-322.
[Jermutus 2001] Jermutus, L.; Tessier, M.; Pasamontes, L.; van Loon, A.P.; Lehmann, M. Structure-based chimeric enzymes as an alternative to directed enzyme evolution: phytase as a test case (2001), J. Biotechnol., 85, 15-24.
[Xiang 2004] Xiang, T.; Liu, Q.; Deacon, A.M.; Koshy, M.; Kriksunov, I.A.; Lei, X.G.; Hao, Q.; Thiel, D.J. Crystal structure of a heat-resilient phytase from Aspergillus fumigatus, carrying a phosphorylated histidine (2004), J. Mol. Biol., 339, 437-445.
[Choi 2001] Choi, Y.M.; Suh, H.J.; Kim, J.M. Purification and properties of extracellular phytase from Bacillus sp. KHU-10 (2001), J. Protein Chem., 20, 287-292.
[Andriotis 2003] Andriotis, V.M.; Ross, J.D. Isolation and characterisation of phytase from dormant Corylus avellana seeds (2003), Phytochemistry, 64, 689-699.
[Richardson 2001] Richardson, A.E.; Hadobas, P.A.; Hayes, J.E. Extracellular secretion of Aspergillus phytase from Arabidopsis roots enables plants to obtain phosphorus from phytate (2001), Plant J., 25, 641-649.
[Hegeman 2001] Hegeman, C.E.; Grabau, E.A. A novel phytase with sequence similarity to purple acid phosphatases is expressed in cotyledons of germinating soybean seedlings (2001), Plant Physiol., 126, 1598-1608.
[Brinch-Pedersen 2003] Brinch-Pedersen, H.; Hatzack, F.; Sorensen, L.D.; Holm, P.B. Concerted action of endogenous and heterologous phytase on phytic acid degradation in seed of transgenic wheat (Triticum aestivum L.) (2003), Transgenic Res., 12, 649-659.
[Xiong 2006] Xiong, A.S.; Yao, Q.H.; Peng, R.H.; Zhang, Z.; Xu, F.; Liu, J.G.; Han, P.L.; Chen, J.M. High level expression of a synthetic gene encoding Peniophora lycii phytase in methylotrophic yeast Pichia pastoris (2006), Appl. Microbiol. Biotechnol., 72, 1039-1047.
[Sung 2005] Sung, H.G.; Shin, H.T.; Ha, J.K.; Lai, H.L.; Cheng, K.J.; Lee, J.H. Effect of germination temperature on characteristics of phytase production from barley (2005), Bioresour. Technol., 96, 1297-1303.
[Lee 2005] Lee, S.; Kim, T.; Stahl, C.H.; Lei, X.G. Expression of Escherichia coli AppA2 phytase in four yeast systems (2005), Biotechnol. Lett., 27, 327-334.
[Zyla 2004] Zyla, K.; Fortuna, T.; Mika, M.; Czubak, M. Limited phytate hydrolysis by endogenous phytase of sesame seed during germination (2004), EAAP Publication, 110, 347-350.
[Haraldsson 2005] Haraldsson, A.K.; Veide, J.; Andlid, T.; Alminger, M.L.; Sandberg, A.S. Degradation of phytate by high-phytase Saccharomyces cerevisiae strains during simulated gastrointestinal digestion (2005), J. Agric. Food Chem., 53, 5438-5444.
[Vats 2005] Vats, P.; Banerjee, U.C. Biochemical characterisation of extracellular phytase (myo-inositol hexakisphosphate phosphohydrolase) from a hyper-producing strain of Aspergillus niger van Teighem (2005), J. Ind. Microbiol. Biotechnol., 32, 141-147.
[Chiera 2004] Chiera, J.M.; Finer, J.J.; Grabau, E.A. Ectopic expression of a soybean phytase in developing seeds of Glycine max to improve phosphorus availability (2004), Plant Mol. Biol., 56, 895-904.
[Kim 2006] Kim, T.; Mullaney, E.J.; Porres, J.M.; Roneker, K.R.; Crowe, S.; Rice, S.; Ko, T.; Ullah, A.H.; Daly, C.B.; Welch, R.; Lei, X.G. Shifting the pH profile of Aspergillus niger PhyA phytase to match the stomach pH enhances its effectiveness as an animal feed additive (2006), Appl. Environ. Microbiol., 72, 4397-4403.
[Weaver 2007] Weaver, J.D.; Mullaney, E.J.; Lei, X.G. Altering the substrate specificity site of Aspergillus niger PhyB shifts the pH optimum to pH 3.2 (2007), Appl. Microbiol. Biotechnol., 76, 117-122.
[Huang 2006] Huang, H.; Luo, H.; Yang, P.; Meng, K.; Wang, Y.; Yuan, T.; Bai, Y.; Yao, B. A novel phytase with preferable characteristics from Yersinia intermedia (2006), Biochem. Biophys. Res. Commun., 350, 884-889.
[Hoiberg-Nielsen 2006] Hoiberg-Nielsen, R.; Fuglsang, C.C.; Arleth, L.; Westh, P. Interrelationships of glycosylation and aggregation kinetics for Peniophora lycii phytase (2006), Biochemistry, 45, 5057-5066.
[Luo 2007] Luo, H.; Huang, H.; Yang, P.; Wang, Y.; Yuan, T.; Wu, N.; Yao, B.; Fan, Y. A novel phytase appA from Citrobacter amalonaticus CGMCC 1696: gene cloning and overexpression in Pichia pastoris (2007), Curr. Microbiol., 55, 185-192.
[Brinch-Pedersen 2006] Brinch-Pedersen, H.; Hatzack, F.; Stoeger, E.; Arcalis, E.; Pontopidan, K.; Holm, P.B. Heat-stable phytases in transgenic wheat (Triticum aestivum L.): deposition pattern, thermostability, and phytate hydrolysis (2006), J. Agric. Food Chem., 54, 4624-4632.
[Bohn 2007] Bohn, L.; Josefsen, L.; Meyer, A.S.; Rasmussen, S.K. Quantitative analysis of phytate globoids isolated from wheat bran and characterization of their sequential dephosphorylation by wheat phytase (2007), J. Agric. Food Chem., 55, 7547-7552.
[Dionisio 2007] Dionisio, G.; Holm, P.B.; Brinch-Pedersen, H. Wheat (Triticum aestivum L.) and barley (Hordeum vulgare L.) multiple inositol polyphosphate phosphatases (MINPPs) are phytases expressed during grain filling and germination (2007), Plant Biotechnol. J., 5, 325-338.
[Ragon 2008] Ragon, M.; Neugnot-Roux, V.; Chemardin, P.; Moulin, G.; Boze, H. Molecular gene cloning and overexpression of the phytase from Debaryomyces castellii CBS 2923 (2008), Protein Expr. Purif., 58, 275-283.
[Fu 2008] Fu, S.; Sun, J.; Qian, L.; Li, Z. Bacillus phytases: present scenario and future perspectives (2008), Appl. Biochem. Biotechnol., 151, 1-8.
[Kim 2008] Kim, M.S.; Weaver, J.D.; Lei, X.G. Assembly of mutations for improving thermostability of Escherichia coli AppA2 phytase (2008), Appl. Microbiol. Biotechnol., 79, 751-758.
[Promdonkoy 2009] Promdonkoy, P.; Tang, K.; Sornlake, W.; Harnpicharnchai, P.; Kobayashi, R.S.; Ruanglek, V.; Upathanpreecha, T.; Vesaratchavest, M.; Eurwilaichitr, L.; Tanapongpipat, S. Expression and characterization of Aspergillus thermostable phytases in Pichia pastoris (2009), FEMS Microbiol. Lett., 290, 18-24.
[Shedova 2008] Shedova, E.; Lipasova, V.; Velikodvorskaya, G.; Ovadis, M.; Chernin, L.; Khmel, I. Phytase activity and its regulation in a rhizospheric strain of Serratia plymuthica (2008), Folia Microbiol. (Praha), 53, 110-114.
[Singh 2008] Singh, B.; Satyanarayana, T. Phytase production by Sporotrichum thermophile in a cost-effective cane molasses medium in submerged fermentation and its application in bread (2008), J. Appl. Microbiol., 105, 1858-1865.
[Watanabe 2009] Watanabe, T.; Ikeda, H.; Masaki, K.; Fujii, T.; Iefuji, H. Cloning and characterization of a novel phytase from wastewater treatment yeast Hansenula fabianii J640 and expression in Pichia pastoris (2009), J. Biosci. Bioeng., 108, 225-230.
[Fu 2011] Fu, D.; Li, Z.; Huang, H.; Yuan, T.; Shi, P.; Luo, H.; Meng, K.; Yang, P.; Yao, B. Catalytic efficiency of HAP phytases is determined by a key residue in close proximity to the active site (2011), Appl. Microbiol. Biotechnol., 90, 1295-1302.
[Dionisio 2011] Dionisio, G.; Madsen, C.; Holm, P.; Welinder, K.; Jorgensen, M.; Stoger, E.; Arcalis, E.; Brinch-Pedersen, H. Cloning and characterization of purple acid phosphatase phytases from wheat, barley, maize, and rice (2011), Plant Physiol., 156, 1087-1100.
[Chanderman 2016] Chanderman, A.; Puri, A.; Permaul, K.; Singh, S. Production, characteristics and applications of phytase from a rhizosphere isolated Enterobacter sp. ACSS (2016), Bioprocess Biosyst. Eng., 39, 1577-1587 .
[Pal Roy 2017] Pal Roy, M.; Datta, S.; Ghosh, S. A novel extracellular low-temperature active phytase from Bacillus aryabhattai RS1 with potential application in plant growth (2017), Biotechnol. Prog., 33, 633-641 .
[Garcia-Mantrana 2016] Garcia-Mantrana, I.; Yebra, M.J.; Haros, M.; Monedero, V. Expression of bifidobacterial phytases in Lactobacillus casei and their application in a food model of whole-grain sourdough bread (2016), Int. J. Food Microbiol., 216, 18-24 .
[Cizeikiene 2015] Cizeikiene, D.; Juodeikiene, G.; Bartkiene, E.; Damasius, J.; Paskevicius, A. Phytase activity of lactic acid bacteria and their impact on the solubility of minerals from wholemeal wheat bread (2015), Int. J. Food Sci. Nutr., 66, 736-742 .
[Yu 2015] Yu, P.; Wang, X.T.; Liu, J.W. Purification and characterization of a novel cold-adapted phytase from Rhodotorula mucilaginosa strain JMUY14 isolated from Antarctic (2015), J. Basic Microbiol., 55, 1029-1039 .
[Kim 2015] Kim, B.H.; Lee, J.Y.; Lee, P.C. Purification, sequencing and evaluation of a divergent phytase from Penicillium oxalicum KCTC6440 (2015), J. Gen. Appl. Microbiol., 61, 117-123 .
[Graminho 2015] Graminho, E.R.; Takaya, N.; Nakamura, A.; Hoshino, T. Purification, biochemical characterization, and genetic cloning of the phytase produced by Burkholderia sp. strain a13 (2015), J. Gen. Appl. Microbiol., 61, 15-23 .
[Tan 2015] Tan, H.; Wu, X.; Xie, L.; Huang, Z.; Gan, B.; Peng, W. Cloning, overexpression, and characterization of a metagenome-derived phytase with optimal activity at low pH (2015), J. Microbiol. Biotechnol., 25, 930-935 .
[Ribeiro Correa 2015] Ribeiro Correa, T.; de Queiroz, M.; de Araujo, E. Cloning, recombinant expression and characterization of a new phytase from Penicillium chrysogenum (2015), Microbiol. Res., 170, 205-212 .
[Fakhravar 2018] Fakhravar, A.; Hesampour, A. Rational design-based engineering of a thermostable phytase by site-directed mutagenesis (2018), Mol. Biol. Rep., 45, 2053-2061 .
[Holme 2017] Holme, I.; Dionisio, G.; Madsen, C.; Brinch-Pedersen, H. Barley HvPAPhy_a as transgene provides high and stable phytase activities in mature barley straw and in grains (2017), Plant Biotechnol. J., 15, 415-422 .
[Pal Roy 2016] Pal Roy, M.; Mazumdar, D.; Dutta, S.; Saha, S.P.; Ghosh, S. Cloning and expression of phytase appA gene from Shigella sp. CD2 in Pichia pastoris and comparison of properties with recombinant enzyme expressed in E. coli (2016), PLoS ONE, 11, e0145745 .
[Tsang 2017] Tsang, P.W.; Fong, W.P.; Samaranayake, L.P. Candida albicans orf19.3727 encodes phytase activity and is essential for human tissue damage (2017), PLoS ONE, 12, e0189219 .
[Lee 2015] Lee, S.; Cho, J.; Bok, J.; Kang, S.; Choi, Y.; Lee, P. Characterization, gene cloning, and sequencing of a fungal phytase, PhyA, from Penicillium oxalicum PJ3 (2015), Prep. Biochem. Biotechnol., 45, 336-347 .
[Niu 2017] Niu, C.; Yang, P.; Luo, H.; Huang, H.; Wang, Y.; Yao, B. Engineering the residual side chains of HAP phytases to improve their pepsin resistance and catalytic efficiency (2017), Sci. Rep., 7, 42133 .